CMP-N-acetylneuraminate + G04461 <=> CMP + G04135
KEGG reaction R06274

Equation
CMP-N-acetylneuraminate + G04461 <=> CMP + G04135

Enzymes
* (EC 2.4.99.-)
